A human signalling or metabolic network element (an asterisk marks a variant)

[Definition]
(FN1,LAP) -> ITGAV+ITGB8 -> (Adaptor,FAK,Src)

[Steps]
1. (FN1,LAP) (FN1, TGFB1) activates ITGAV+ITGB8.
2. ITGAV+ITGB8 activates (Adaptor,FAK,Src) ((((FLNA, FLNB), (TLN1, TLN2), (ACTN4, ACTN1), PXN, VCL, (FERMT1, FERMT2, FERMT3), (PARVA, PARVB, PARVG), (LIMS1, LIMS2)), PTK2, SRC)).

[Genes]
- FN1; fibronectin 1 (GeneID 2335)
- TGFB1; transforming growth factor beta 1 (GeneID 7040)
- ITGAV; integrin subunit alpha V (GeneID 3685)
- ITGB8; integrin subunit beta 8 (GeneID 3696)
- FLNA; filamin A (GeneID 2316)
- FLNB; filamin B (GeneID 2317)
- TLN1; talin 1 (GeneID 7094)
- TLN2; talin 2 (GeneID 83660)
- ACTN4; actinin alpha 4 (GeneID 81)
- ACTN1; actinin alpha 1 (GeneID 87)
- PXN; paxillin (GeneID 5829)
- VCL; vinculin (GeneID 7414)
- FERMT1; FERM domain containing kindlin 1 (GeneID 55612)
- FERMT2; FERM domain containing kindlin 2 (GeneID 10979)
- FERMT3; FERM domain containing kindlin 3 (GeneID 83706)
- PARVA; parvin alpha (GeneID 55742)
- PARVB; parvin beta (GeneID 29780)
- PARVG; parvin gamma (GeneID 64098)
- LIMS1; LIM zinc finger domain containing 1 (GeneID 3987)
- LIMS2; LIM zinc finger domain containing 2 (GeneID 55679)
- PTK2; protein tyrosine kinase 2 (GeneID 5747)
- SRC; SRC proto-oncogene, non-receptor tyrosine kinase (GeneID 6714)

Name of this network: Integrin alphaVbeta8 signaling
KEGG network element N01986, Homo sapiens
Type: Reference

[Network maps]
- Integrin signaling (nt06548)

[Pathways]
- Integrin signaling (hsa04518)

[References]
- Goodman SL and Picard M. Integrins as therapeutic targets. Trends Pharmacol Sci 33:405-12 (2012) doi:10.1016/j.tips.2012.04.002
- Takada Y et al. The integrins. Genome Biol 8:215 (2007) doi:10.1186/gb-2007-8-5-215
- Pang X et al. Targeting integrin pathways: mechanisms and advances in therapy. Signal Transduct Target Ther 8:1 (2023) doi:10.1038/s41392-022-01259-6
